Organism: Bacillus subtilis 168
Source: SubtiWiki

Genes in order:
1. secA (BSU_35300): preprotein translocase subunit (ATPase)
2. prfB (BSU_35290): peptide chain release factor 2

Sigma factor: sigA

Operon: secA to prfB operon
